Module M3: glycine betaine biosynthetic process from choline
Pseudomonas aeruginosa PAO1, Abasy Atlas

Enriched processes: glycine betaine biosynthetic process from choline (GO:0019285, q = 3.1e-07)
Method: natural decomposition of the regulatory network into locally independent modules

Genes:
- betA: choline dehydrogenase
- betB: betaine aldehyde dehydrogenase
- betI: BetI family transcriptional regulator
